2-Chloro-1,1,1-trifluoroethane
KEGG compound C19367

Properties:
  Formula: C2H2ClF3
  Exact mass: 117.9797
  Mol weight: 118.48

Cross-references:
  CAS: 75-88-7
  PubChem: 124490039
  ChEBI: 82423
